hypothetical protein (PA1143)

Organism: Pseudomonas aeruginosa PAO1
Location: Cytoplasmic
General function: metabolic process
Specific function: phosphatase activity